Glycine biosynthesis in Streptococcus agalactiae serotype V (strain ATCC BAA-611 / 2603 V/R)

Class: Amino-acid biosynthesis

Sub-pathway: glycine from L-serine
Step 1 of 1: Serine hydroxymethyltransferase, gene glyA (SAG1074), UniProt Q8DZM7, EC 2.1.2.1
  (6R)-5,10-methylene-5,6,7,8-tetrahydrofolate + glycine + H2O = (6S)-5,6,7,8-tetrahydrofolate + L-serine [RHEA:15481]
  Cofactors: pyridoxal 5'-phosphate
  Location: Cytoplasm
  Function: Catalyzes the reversible interconversion of serine and glycine with tetrahydrofolate (THF) serving as the one-carbon carrier. This reaction serves as the major source of one-carbon groups required for the biosynthesis of purines, thymidylate, methionine, and other important biomolecules. Also exhibits THF-independent aldolase activity toward beta-hydroxyamino acids, producing glycine and aldehydes, via a retro-aldol mechanism.
  Evidence for the pathway: by sequence model
